Automatic matches of the figure's words to Homo sapiens gene names (unchecked): STAT3, PTEN, MTOR

Caption: Signaling pathways altered in ovarian cancer cells. There is extensive crosstalk between the pathways depicted. The JAK/STAT signaling pathway and the PI3K/AKT/mTOR signaling pathway both regulate cell growth and proliferation. The JAK/STAT pathway activates PI3K as well as the MAPK signaling to stimulate downstream growth. The pathways shown also impact angiogenesis and cell migration.
Paper: The “Sweet Spot” of Targeting Tumor Metabolism in Ovarian Cancers. Katelyn Tondo-Steele, et al. Cancers (Basel). 2022 Oct;14(19):4696. PMC9562887, F2
Pathway figure: “Sweet Spot” of Targeting Tumor Metabolism in Ovarian Cancers
